Pathway: phosphatidylserine biosynthesis
Organism: Homo sapiens (Human)

Class: Phospholipid metabolism

Member: Phosphatidylserine synthase 1, gene PTDSS1, UniProt P48651, EC 2.7.8.29
  a 1,2-diacyl-sn-glycero-3-phosphoethanolamine + L-serine => a 1,2-diacyl-sn-glycero-3-phospho-L-serine + ethanolamine [RHEA:27606] PMID:19014349, PMID:24241535
  a 1,2-diacyl-sn-glycero-3-phosphocholine + L-serine => a 1,2-diacyl-sn-glycero-3-phospho-L-serine + choline [RHEA:45088] PMID:19014349, PMID:24241535
  Regulation: Requires calcium ions (PubMed:19014349). Inhibited by exogenous phosphatidylserine (PubMed:24241535).
  Location: Endoplasmic reticulum membrane; Multi-pass membrane protein
  Function: Catalyzes a base-exchange reaction in which the polar head group of phosphatidylethanolamine (PE) or phosphatidylcholine (PC) is replaced by L-serine (PubMed:19014349, PubMed:24241535). Catalyzes mainly the conversion of phosphatidylcholine (PubMed:19014349, PubMed:24241535). Also converts, in vitro and to a lesser extent, phosphatidylethanolamine (PubMed:19014349, PubMed:24241535).
Member: Phosphatidylserine synthase 2, gene PTDSS2, UniProt Q9BVG9, EC 2.7.8.29
  a 1,2-diacyl-sn-glycero-3-phosphoethanolamine + L-serine => a 1,2-diacyl-sn-glycero-3-phospho-L-serine + ethanolamine [RHEA:27606] PMID:19014349
  1-hexadecanoyl-2-(9Z-octadecenoyl)-sn-glycero-3-phosphoethanolamine + L-serine => 1-hexadecanoyl-2-(9Z-octadecenoyl)-sn-glycero-3-phospho-L-serine + ethanolamine [RHEA:41484]
  1-hexadecanoyl-2-(4Z,7Z,10Z,13Z,16Z,19Z-docosahexaenoyl)-sn-glycero-3-phosphoethanolamine + L-serine => 1-hexadecanoyl-2-(4Z,7Z,10Z,13Z,16Z,19Z-docosahexaenoyl)-sn-glycero-3-phosphoserine + ethanolamine [RHEA:41488]
  1-octadecanoyl-2-(5Z,8Z,11Z,14Z)-eicosatetraenoyl-sn-glycero-3-phosphoethanolamine + L-serine => 1-octadecanoyl-2-(5Z,8Z,11Z,14Z)-eicosatetraenoyl-sn-glycero-3-phosphoserine + ethanolamine [RHEA:41500]
  1-octadecanoyl-2-(4Z,7Z,10Z,13Z,16Z,19Z-docosahexaenoyl)-sn-glycero-3-phosphoethanolamine + L-serine => 1-octadecanoyl-2-(4Z,7Z,10Z,13Z,16Z,19Z-docosahexaenoyl)-sn-glycero-3-phosphoserine + ethanolamine [RHEA:41492]
  1-(1Z-octadecenyl)-2-(4Z,7Z,10Z,13Z,16Z,19Z-docosahexaenoyl)-sn-glycero-3-phosphoethanolamine + L-serine => 1-(1Z-octadecenyl)-2-(4Z,7Z,10Z,13Z,16Z,19Z-docosahexaenoyl)-sn-glycero-3-phospho-L-serine + ethanolamine [RHEA:41496]
  1-octadecanoyl-2-(9Z-octadecenoyl)-sn-glycero-3-phosphoethanolamine + L-serine => 1-octadecanoyl-2-(9Z-octadecenoyl)-sn-glycero-3-phospho-L-serine + ethanolamine [RHEA:40795]
  1-(1Z-octadecenyl)-2-(9Z-octadecenoyl)-sn-glycero-3-phosphoethanolamine + L-serine => 1-(1Z-octadecenyl)-2-(9Z-octadecenoyl)-sn-glycero-3-phospho-L-serine + ethanolamine [RHEA:41600]
  1-(1Z-octadecenyl)-2-(5Z,8Z,11Z,14Z- eicosatetraenoyl)-sn-glycero-3-phosphoethanolamine + L-serine => 1-(1Z-octadecenyl)-2-(5Z,8Z,11Z,14Z-eicosatetraenoyl)-sn-glycero-3-phospho-L-serine + ethanolamine [RHEA:41604]
  a 1-O-(1Z-alkenyl)-2-acyl-sn-glycero-3-phosphoethanolamine + L-serine => 1-O-(1Z-alkenyl)-2-acyl-sn-glycero-3-phospho-L-serine + ethanolamine [RHEA:41632]
  Regulation: Requires calcium ions (PubMed:19014349). Inhibited by exogenous phosphatidylserine (PubMed:19014349).
  Location: Endoplasmic reticulum membrane; Multi-pass membrane protein
  Function: Catalyzes a base-exchange reaction in which the polar head group of phosphatidylethanolamine (PE) is replaced by L-serine to form phosphatidylserine (PubMed:19014349). Lacks phosphatidylcholine-dependent base-exchange activity (PubMed:19014349). Can utilize both phosphatidylethanolamine (PE) plasmalogen and diacyl PE as substrate and the latter is six times better utilized, indicating the importance of an ester linkage at the sn-1 position (By similarity). Although it shows no sn-1 fatty acyl preference, exhibits significant preference towards docosahexaenoic acid (22:6n-3) compared with 18:1 or 20:4 at the sn-2 position (By similarity).
